MNXR158043: 3-hydroxacyl-CoA dehydrogenase (14:3 3-hydroxy-(5Z,8Z,11Z))

Reaction: 3-hydroxy-(5Z,8Z,11Z)-tetradecatrienoyl-CoA + NAD(+) = 3-oxo-(5Z,8Z,11Z)-tetradecatrienoyl-CoA + NADH
Not balanced or not checked.
Compounds:
- 3-hydroxy-(5Z,8Z,11Z)-tetradecatrienoyl-CoA (MNXM1091837; biggM:3htd5811coa)
- NAD(+) (MNXM8; chebi:57540), C21H26N7O14P2, charge -1, SMILES NC(=O)C1=CC=C[N+]([C@@H]2O[C@H](COP(=O)([O-])OP(=O)([O-])OC[C@H]3O[C@@H](N4C=NC5=C4N=CN=C5N)[C@H](O)[C@@H]3O)[C@@H](O)[C@H]2O)=C1
- 3-oxo-(5Z,8Z,11Z)-tetradecatrienoyl-CoA (MNXM1091911; biggM:3otd5811coa)
- NADH (MNXM10; chebi:57945), C21H27N7O14P2, charge -2, SMILES NC(=O)C1=CN([C@@H]2O[C@H](COP(=O)([O-])OP(=O)([O-])OC[C@H]3O[C@@H](N4C=NC5=C4N=CN=C5N)[C@H](O)[C@@H]3O)[C@@H](O)[C@H]2O)C=CC1

The same reaction in each source database:
- BiGG HADH143_3H5Z8Z11Z_m (3-hydroxacyl-CoA dehydrogenase (14:3 3-hydroxy-(5Z,8Z,11Z))): H+ + Nicotinamide adenine dinucleotide - reduced + 3-oxo-(5Z,8Z,11Z)-tetradecatrienoyl-CoA = Nicotinamide adenine dinucleotide + 3-hydroxy-(5Z,8Z,11Z)-tetradecatrienoyl-CoA
- BiGG HADH143_3H5Z8Z11Z_x (3-hydroxacyl-CoA dehydrogenase (14:3 3-hydroxy-(5Z,8Z,11Z))): H+ + Nicotinamide adenine dinucleotide - reduced + 3-oxo-(5Z,8Z,11Z)-tetradecatrienoyl-CoA = Nicotinamide adenine dinucleotide + 3-hydroxy-(5Z,8Z,11Z)-tetradecatrienoyl-CoA
